Organism: Staphylococcus saprophyticus subsp. saprophyticus (strain ATCC 15305 / DSM 20229 / NCIMB 8711 / NCTC 7292 / S-41)

Sub-pathway: betaine aldehyde from choline (cytochrome c reductase route)
Step 1 of 1: Oxygen-dependent choline dehydrogenase, gene betA (SSP0196), UniProt Q4A0Q1, EC 1.1.99.1, 1.2.1.8
  choline + A = betaine aldehyde + AH2 [RHEA:17433]
  betaine aldehyde + NAD(+) + H2O = glycine betaine + NADH + 2 H(+) [RHEA:15305]
  Cofactors: FAD
  Evidence for the pathway: by sequence model

Pathway: betaine biosynthesis via choline pathway (amine and polyamine biosynthesis) in Staphylococcus saprophyticus subsp. saprophyticus (strain ATCC 15305 / DSM 20229 / NCIMB 8711 / NCTC 7292 / S-41).
